2,4-diaminopentanoate dehydrogenase (NAD+)
EC 1.4.1.26
Class: Oxidoreductases > Acting on the CH-NH2 group of donors > With NAD+ or NADP+ as acceptor
Systematic name: (2R,4S)-2,4-diaminopentanoate:NADP+ oxidoreductase (deaminating)
Also called: DAPDH (ambiguous)

Reaction:
- (2R,4S)-2,4-diaminopentanoate + H2O + NAD+ = (2R)-2-amino-4-oxopentanoate + NH3 + NADH + H+

Reactions in KEGG:
- (2R,4S)-2,4-Diaminopentanoate + H2O + NAD+ <=> 2-Amino-4-oxopentanoic acid + Ammonia + NADH + H+ (R04200)

Substrates:
- (2R,4S)-2,4-diaminopentanoate; H2O; NAD+

Products:
- (2R)-2-amino-4-oxopentanoate; NH3; NADH; H+

Pathways:
- D-Amino acid metabolism (map00470)
- Metabolic pathways (map01100)

Comment:
- The enzyme, characterized from an unknown bacterium in an environmental sample, has some activity with (2R,4R)-2,4-diaminopentanoate. It has very low activity with NADP+ (cf. EC 1.4.1.12, 2,4-diaminopentanoate dehydrogenase).

Orthologs:
- 2,4-diaminopentanoate dehydrogenase (ord, K21672)

History:
- EC 1.4.1.26 created 2017

References:
- Fonknechten N et al. A conserved gene cluster rules anaerobic oxidative degradation of L-ornithine. J Bacteriol 191:3162-7 (2009) PMID:19251850
